Recent ecophysiological, biochemical and evolutional insights into plant carnivory
Recent ecophysiological, biochemical and evolutional insights into plant carnivory. Lubomír Adamec, et al. Ann Bot. 2021 Aug 21;128(3):241-259. PMC8389183, F5

Biochemistry of prey decomposition in the digestive glands in the Dionaea trap. (A) In the resting gland, no enzyme production occurs and free ribosomes are only visible (black dots). (B) In the early phase, prey stimulates mechano-sensitive, chloride-permeable channels (FLYC) by touching the sensory trigger hairs that, with other, possibly Ca2+-permeable channels, mediate membrane depolarization. The generated action potentials and Ca2+ wave are propagated through plasmodesmata along the outer cell layers and lead to trap closure and activation of the JA signalling pathway in the digestive glands. Similar to non-CPs, jasmonic acid (JA) conjugates with isoleucine (JA-Ile), mediates degradation of JASMONATE ZIM-DOMAIN (JAZ) repressors and soon activates gene expression in the nucleus (N) to produce hydrolases (red dots). (C) In the later phase, substances (stimulants) derived from captured prey (*) penetrate the cuticular gaps. Ammonium ions released by deamination in traps induce H+ secretion into the fluid, and extremely low amounts of low molecular weight nitrogenous elicitors (amino acids and amines) enter the gland cell. Specific prey-derived molecules (e.g. chitin) activate receptors with a LysM domain and different kinases (Rec/Kin, blue membrane proteins, respectively), which mediate Ca2+-dependent and JA-mediated activation of further downstream responses. Zymogens are also gradually released from the vacuole (V). Enzymes (red dots) released from the cutinized wall directly elicit gap formation in the cuticle and secretion of digestive enzymes. Enzymes stored in the wall of the secretory cells may release active residues from prey proteins that further stimulate the gland. With progressing digestion, hydrolases and various transporters (green membrane channels) are intensively produced. The prey is decomposed in the fluid, which becomes strongly acidic and contains autoactivated proteases and oxidases (red dots). The digestive gland readily absorbs the released nutrients either by transporters or by endocytosis, and polysomes utilize them to synthetize novel proteins on membranes of the endoplasmatic reticulum (ER). By the end of prey decomposition, the digestive gland cells are rich in exporting vesicules from the ER or Golgi apparatus (GA), and absorbed nutrients are also transported symplastically. The time course and overlap (in any) of the individual steps of mechanically (B) and chemically activated processes (C) are not fully imaged, and only the most typical components are indicated in both panels.

Candidate Homo sapiens genes, from OCR of the figure and alias matching: TF, WNK3, KIN
